Caption: Simplified metabolism of biomass for microbial n-butanol fermentation by solventogenic clostridia through pretreatment process, membrane transfer process and fermentation process, especially depiction of metabolic pathways, energy conservation and the related enzymes for butanol production, in which glycolysis, the pentose phosphate pathway, and the Wood–Ljungdahl pathway are necessary for growth on hexoses, pentoses, and syngas, respectively. Abbreviations of the different metabolites or enzymes are as follows: AAD alcohol/aldehyde dehydrogenase, AADC acetoacetate decarboxylase, ACDH acyl-CoA dehydrogenase, ACS/CODH acetyl-CoA synthase/CO dehydrogenase, ADH alcohol dehydrogenase, AK acetate kinase, ALDC acetolactate decarboxylase, ALDH aldehyde dehydrogenase, BK butyrate kinase, CAT CoA transferase, CFeSP corrinoid iron–sulfur protein, CRT crotonase, Etf electron-transferring flavoprotein, Fd ferredoxin, FDH formate dehydrogenase, FTS formyl-THF synthase, MTC methenyl-THF cyclohydrolase, MTD methylene-THF dehydrogenase, MTR methyl transferase, MTRS methylene-THF reductase, PFK-1 phosphofructokinase, PFOR pyruvate:ferredoxin oxidoreductase, PGK phosphoglycerate kinase, PGM phosphoglycerate mutase, PK pyruvate kinase, PTA phosphotransacetylase, PTB phosphotransbutyrylase, THL thiolase, TPI triosephosphate isomerase(adapted from [, , ])
Paper: Pathway dissection, regulation, engineering and application: lessons learned from biobutanol production by solventogenic clostridia. Shubo Li, et al. Biotechnol Biofuels. 2020;13:39. PMC7060580, F1
Pathway figure: Pathway dissection, regulation, engineering and application: lessons learned from biobutanol production by solventogenic clostridia
